EC 3.6.1.1: inorganic diphosphatase (BRENDA) (part 7 of 17)
Reaction: diphosphate + H2O = 2 phosphate

Inhibitors (-) (continued):
- KF (50% at 0.9 mM); Methanothermobacter thermautotrophicus [van Alebeek 1994]
- KF (90% at 0.5 mM); Capsicum annuum [Mortain-Bertrand 1992]
- L-malate (allosteric mechanism); Sorghum bicolor [Krishnan 1988]
- Maleic anhydride; Sus scrofa [Felix 1975]
- methyl 2-(4-methoxyphenyl)-3-methyl-4-oxo-3,4-dihydro[1]benzopyrano[3,4-b]pyrrole-1-carboxylate; Escherichia coli, Mycobacterium tuberculosis [Pang 2016]
- methyl 3-amino-4-(propane-2-sulfonyl)thiophene-2-carboxylate; Escherichia coli, Mycobacterium tuberculosis [Pang 2016]
- methyl 3-benzyl-2-(4-methoxyphenyl)-4-oxo-3,4-dihydro[1]benzopyrano[3,4-b]pyrrole-1-carboxylate; Escherichia coli, Mycobacterium tuberculosis [Pang 2016]
- methylene diphosphate-Mg complex (competitive inhibition of MgPPi hydrolysis, binds at the active site); Escherichia coli [Vainonen 2005]
- Methylenediphosphonate (competes with ATP and diphosphate for binding at the allosteric regulatory site involving Lys112); Escherichia coli [Rodina 2007a]
- Mg2+; Homo sapiens [Hoerder 1973]
- Mn2+; Sorghum bicolor, Aranda Christine, Sus scrofa, Rattus norvegicus, Cricetinae, Mus sp. [Krishnan 1988, Ho 1985, Hachimori 1983, Yoshida 1982, Stefanovic 1976, Felix 1975, Reichert 1974]
- Mn2+ (60% inhibition at 1 mM Mn2+: 24 mM Mg2+); Methanothermobacter thermautotrophicus [van Alebeek 1994]
- Mn2+ (activates at up to 1 mM, inhibits at higher concentrations, overview); Gossypium hirsutum [Beknazarov 2007]
- Mn2+ (can substitute for Mg2+ at concentrations up to 0.5 mM, inhibitory above); Pyrococcus horikoshii [Jeon 2005]
- Mn2+ (less effective than Zn2+); Spinacia oleracea [Jiang 1997]
- MoO42-; Aspergillus oryzae [Gold 1973]
- N'-(2,4,5-trichlorobenzene-1-sulfonyl)pyridine-3-carbohydrazide; Escherichia coli, Mycobacterium tuberculosis [Pang 2016]
- N'-(2,6-dichlorophenyl)-5-nitrofuran-2-carbohydrazide; Escherichia coli, Mycobacterium tuberculosis [Pang 2016]
- N,N-dibutyl-4-chloro-6-(1-cyclohexyl-1H-pyrrol-2-yl)-1,3,5-triazin-2-amine; Escherichia coli, Mycobacterium tuberculosis [Pang 2016]
- N,N-dibutyl-4-chloro-6-(1-phenyl-1H-pyrrol-2-yl)-1,3,5-triazin-2-amine; Escherichia coli, Mycobacterium tuberculosis [Pang 2016]
- N,N-dibutyl-4-chloro-6-[1-(2-phenylethyl)-1H-pyrrol-2-yl]-1,3,5-triazin-2-amine; Escherichia coli, Mycobacterium tuberculosis [Pang 2016]
- N,N-dibutyl-4-chloro-6-[1-(3,5-dimethylphenyl)-1H-pyrrol-2-yl]-1,3,5-triazin-2-amine; Escherichia coli, Mycobacterium tuberculosis [Pang 2016]
- N,N-dibutyl-4-chloro-6-[1-(3-phenylpropyl)-1H-pyrrol-2-yl]-1,3,5-triazin-2-amine; Escherichia coli, Mycobacterium tuberculosis [Pang 2016]
- N-(2-[[(4-chlorophenyl)methyl]sulfanyl]ethyl)-3-methylbut-2-enamide; Escherichia coli, Mycobacterium tuberculosis [Pang 2016]
- N-(3-chlorophenyl)-N'-(5-[[(4-chlorophenyl)sulfanyl]methyl]furan-2-yl)urea; Escherichia coli, Mycobacterium tuberculosis [Pang 2016]
- N-[4-[(3,5-dichlorophenyl)sulfamoyl]phenyl]acetamide; Escherichia coli, Mycobacterium tuberculosis [Pang 2016]
- N-ethylmaleimide; Schizophyllum commune, Acidithiobacillus thiooxidans, Sus scrofa, Dunaliella salina, Saccharomyces cerevisiae [Lathi 1983, Tominaga 1977, Felix 1975, Mortain-Bertrand 1996, Lundin 1992]
- N-ethylmaleimide (inhibits 38% of PPase activity at 37.5 mM); Helicobacter pylori [Chao 2006]
- N2,N2,N4,N4-tetramethyl-6-(1-phenyl-1H-pyrrol-2-yl)-1,3,5-triazine-2,4-diamine; Escherichia coli, Mycobacterium tuberculosis [Pang 2016]
- N2,N4-dimethyl-6-(1-phenyl-1H-pyrrol-2-yl)-1,3,5-triazine-2,4-diamine; Escherichia coli, Mycobacterium tuberculosis [Pang 2016]
- Na+; Vigna radiata [Van 2005]
- NaCl; Rattus norvegicus [Panda 2007a]
- NaF; Sus scrofa, Acidithiobacillus thiooxidans, Geobacillus stearothermophilus, Escherichia coli, Helicobacter pylori, Methanothermobacter thermautotrophicus, Saccharomyces cerevisiae, Ascaris suum, Rattus norvegicus, Plasmodium falciparum, Toxoplasma gondii [Hachimori 1983, Tominaga 1977, Hachimori 1975, Josse 1971, Oliva 2000, van Alebeek 1994, Lundin 1992, Islam 2005, Panda 2007a, Jamwal 2017]
- NaF (1 mM); Saccharum officinarum [Pwee 1995]
- NaF (inhibits 46% and 91.4% of the activity at 0.04 mM and 0.5 mM, respectively); Helicobacter pylori [Chao 2006]
- NaN3; Acidithiobacillus thiooxidans [Tominaga 1977]
- O3PCHOHPO3; Saccharomyces cerevisiae [Cooperman 1982]
- O3PNHPO; Saccharomyces cerevisiae [Cooperman 1982]
- p-chloromercuribenzenesulfonic acid; Rattus norvegicus [Yoshida 1982, Ohata 1971]
- p-chloromercuribenzoate; Oryctolagus cuniculus, Rattus norvegicus, Geobacillus stearothermophilus [Morita 1985, Yoshida 1982, Morita 1978, Hachimori 1975]
- p-chloromercuriphenyl sulfonate (50% inhibition of hydrolysis of diphosphate at 25 µM); Bos taurus [Hiraishi 1997]
- P2O74-; Schizophyllum commune, Streptococcus salivarius, Spinacia oleracea [Lathi 1983, Khandelwal 1981, Gould 1973]
- Phenylglyoxal; Schizophyllum commune [Lathi 1983]
- Phenylglyoxal (the inhibitory effect of phenylglyoxal is higher at 56°C than at room temperature. With 5 mM phenylglyoxal almost complete inhibition can be observed after 15 min incubation at 56°C); Thermoplasma acidophilum [Richter 1992a]
- phenylmercuric acetate; Rhodopseudomonas palustris [Schwarm 1986]
- phenylmethanesulfonyl fluoride; Sus scrofa [Felix 1975]
- Phosphonates; Sus scrofa, Saccharomyces cerevisiae [Felix 1975, Butler 1971]
- salts (neutral salts); Oryctolagus cuniculus [Morita 1985]
- SDS; Oryctolagus cuniculus [Morita 1985]
- SDS (SDS acts as a mixed-type reversible inhibitor of PPase, PPase can be fully inactivated at SDS concentration of 2 mM); Thermus thermophilus [Mu 2009]
- sodium cholate; Oryctolagus cuniculus [Morita 1985]
- Sodium fluoride (inhibition kinetics); Haloferax volcanii [McMillan 2016]
- Succinic anhydride; Sus scrofa [Felix 1975]
- Triton X-100; Oryctolagus cuniculus [Morita 1985]
- UDP (35% inhibition at 0.1 mM); Moorella thermoacetica [Jaemsen 2007]
- Zn2+; Aspergillus oryzae, Sorghum bicolor, Rhodopseudomonas palustris, Streptococcus salivarius, Cricetinae, Sus scrofa, Mus sp., Zea mays [Gold 1973, Krishnan 1988, Schwarm 1986, Khandelwal 1981, Stefanovic 1976, Felix 1975, Reichert 1974, Rip 1971]
- Zn2+ (activates at up to 1 mM, inhibits at higher concentrations, overview); Gossypium hirsutum [Beknazarov 2007]
- Zn2+ (can substitute for Mg2+ at concentrations up to 0.5 mM, inhibitory above); Pyrococcus horikoshii [Jeon 2005]
- Zn2+ (inhibition caused at a separate site rather than as Zn-diphosphate substrate); Methanocaldococcus jannaschii [Kuhn 2000]
- Zn2+ (less effective then Co2+); Spinacia oleracea [Jiang 1997]

Ki:
- inhibition kinetics; Escherichia coli [Rodina 2007a]
- 0.0028 mM for fluoride (pH 7.4, 25°C, with 0.05 mM Mn2+); Escherichia coli [Samygina 2007]
- 0.011 mM for 4-(azepan-1-yl)-N,N-dibutyl-6-[1-(2-phenylethyl)-1H-pyrrol-2-yl]-1,3,5-triazin-2-amine (recombinant enzyme, pH 7.5, 37°C); Escherichia coli, Mycobacterium tuberculosis [Pang 2016]
- 0.012 mM for fluoride (pH 7.2, 25°C, wild-type enzyme, kinetics); Bacillus subtilis [Fabrichniy 2007]
- 0.025 mM for p-chloromercuriphenyl sulfonate; Bos taurus [Hiraishi 1997]
- 0.033 mM for hydroxymethylbisphosphonate (pH 7.2); Escherichia coli [Hyytiae 2001]
- 0.0358 mM for fluoride (pH 7.4, 25°C, with 5 mM Mn2+); Escherichia coli [Samygina 2007]
- 0.33 mM for Methylenediphosphonate (pH 7.5, 25°C, wild-type mutant); Escherichia coli [Rodina 2007a]
- 0.42 mM (pH 7.2, 37°C, fluoride inhibition kinetics); Gossypium hirsutum [Beknazarov 2007]

IC50:
- 0.0333 mM for 5-(4-bromophenyl)-3-(3-(3-chlorophenyl)pyrrolidin-1-yl)-1,2,4-triazine (at pH 7.5 and 37°C); Mycobacterium tuberculosis [Lv 2014]
- 0.0383 mM for 3-(3-(3-chlorophenyl)pyrrolidin-1-yl)-5-(5-(2-(trifluoromethyl)phenyl)furan-2-yl)-1,2,4-triazine (at pH 7.5 and 37°C); Mycobacterium tuberculosis [Lv 2014]
- 0.0532 mM for 3-(3-(3-chlorophenyl)pyrrolidin-1-yl)-5-(3,4-dimethoxyphenyl)-1,2,4-triazine (at pH 7.5 and 37°C); Mycobacterium tuberculosis [Lv 2014]
- 0.0574 mM for 3-(3-(3-(3-chlorophenyl)pyrrolidin-1-yl)-1,2,4-triazin-5-yl)aniline (at pH 7.5 and 37°C); Mycobacterium tuberculosis [Lv 2014]
- 0.0632 mM for 3-(3-(3-(benzyloxy)phenyl)pyrrolidin-1-yl)-5-(5-methylfuran-2-yl)-1,2,4-triazine (at pH 7.5 and 37°C); Mycobacterium tuberculosis [Lv 2014]
- 0.0881 mM for 4-(3-(3-(3-chlorophenyl)pyrrolidin-1-yl)-1,2,4-triazin-5-yl)aniline (at pH 7.5 and 37°C); Mycobacterium tuberculosis [Lv 2014]
- 0.1 mM for fluoride (potent inhibition, IC50: 0.1 mM); Pyrococcus horikoshii [Jeon 2005]
- 0.1015 mM for 3-(3-(3-chlorophenyl)pyrrolidin-1-yl)-5-phenyl-1,2,4-triazine (at pH 7.5 and 37°C); Mycobacterium tuberculosis [Lv 2014]
- 0.1182 mM for 3-(3-(3-chlorophenyl)pyrrolidin-1-yl)-5-(3-nitrophenyl)-1,2,4-triazine (at pH 7.5 and 37°C); Mycobacterium tuberculosis [Lv 2014]
- 0.1475 mM for 3-[3-(3-chlorophenyl)pyrrolidin-1-yl]-5-(5-methylfuran-2-yl)-1,2,4-triazine (at pH 7.5 and 37°C); Mycobacterium tuberculosis [Lv 2014]
- 0.3545 mM for 5-(5-methylfuran-2-yl)-3-(3-(3-(trifluoromethyl)phenyl)pyrrolidin-1-yl)-1,2,4-triazine (at pH 7.5 and 37°C); Mycobacterium tuberculosis [Lv 2014]
- 1.11 mM for SDS (at 25°C, pH not specified in the publication); Thermus thermophilus [Mu 2009]
- 17.2 mM for GSH (pH 8.0, 37°C, recombinant wild-type enzyme); Helicobacter pylori [Lee 2007]

KM:
- CBS-PPase activity shows positive cooperativity; Clostridium perfringens, Desulfitobacterium hafniense [Baykov 2017]
- HvPPA displays non-Michaelis-Menten kinetics with a Vmax of 465 U/mg for diphosphate hydrolysis at optimal conditions of 42°C and pH 8.5, and Hill coefficients that indicate cooperative binding to diphosphate and Mg2+; Haloferax volcanii [McMillan 2016]
- Michaelis-Menten kinetics; Escherichia coli, Mycobacterium tuberculosis [Pang 2016]
- Michaelis-Menten kinetics, overview; Rhipicephalus microplus [Cruz 2018]
- Michaelis-Menten steady-state kinetic analysis; Mycobacterium tuberculosis [Pratt 2015]
- detailed kinetics of hexameric, trimeric enzyme, and enzyme mutants, overview, the active trimeric enzyme, formed under acidic conditions, does not obey Michaelis-Menten kinetics, overview; Escherichia coli [Vainonen 2005]
- effects of cysteine, homocysteine, and NaBH4 on kinetics of wild-type and mutant C16S enzymes, overview; Helicobacter pylori [Lee 2007]
- ehPPase lacks kinetic cooperativity, kinetic analysis, Michaelis-Menten kinetics, overview. The S213N substitution conferred significant negative cooperativity on the enzyme, decreasing the Hill coefficient to 0.7, and the Km2/Km1 ratio increases to approximately 13 over the entire range of Mg2+ concentrations; Ethanoligenens harbinense [Anashkin 2016]
- kinetic analysis of wild-type and mutant enzymes in presence of different nucleotides, overview; Moorella thermoacetica [Jaemsen 2007]
- kinetic analysis of wild-type and mutant enzymes with different substrates, detailed overview; Escherichia coli [Sitnik 2007]
- kinetic analysis of wild-type and mutant enzymes, Mg2+ binding kinetics, overview; Escherichia coli [Rodina 2007a, Rodina 2007b]
- kinetic analysis, Michaelis-Menten kinetics, overview. With the wild-type enzyme, hydrolysis kinetics remains positively cooperative in the presence of ATP; Desulfitobacterium hafniense [Anashkin 2016]
- kinetics; Helicobacter pylori [Chao 2006]
- kinetics and thermodynamics, detailed overview; Escherichia coli [Stockbridge 2011]
- kinetics of wild-type and mutant enzymes; Vigna radiata, Streptococcus gordonii [Van 2005, Ilias 2006]
- metal binding affinities and kinetics of wild-type and mutant enzymes, overview; Saccharomyces cerevisiae [Oksanen 2007]
- mononucleotide binding to CBS domains and substrate binding to catalytic domains are characterized by positive co-operativity, kinetic analysis, overview; Desulfitobacterium hafniense [Anashkin 2019]
- ordered binding of free Mg2+ and of the Mg-diphosphate complex. Both isozymes show similar catalytic constants and affinities for the Mg-diphosphate complex, while differed in their affinity for free Mg2+, kinetics, overview; Arabidopsis thaliana [Navarro-De la Sancha 2007]
- wild-type and mutant BT2127 steady-state kinetics, overview; Bacteroides thetaiotaomicron [Huang 2011]
- 0.00001 mM for diphosphate (at pH 9.1 and 25°C); Escherichia coli [Kohn 2012]
- 0.00045 mM for Mg-diphosphate (pH 7.2, 1 mM Mg2+, 0.1 M TES/KOH); Escherichia coli [Baykov 1999]
- 0.00053 mM for Mg-diphosphate (pH 7.2, 1 mM Mg2+, 0.1 M MOPS/KOH); Escherichia coli [Baykov 1999]
- 0.0011 mM for diphosphate; Sus scrofa [Felix 1975]
- 0.00116 mM for Mg-diphosphate (pH 7.2, 1 mM Mg2+, 0.08 M monoethalamine/HCl + 0.02 M Tes/KOH); Escherichia coli [Baykov 1999]
- 0.00133 mM for Mg-diphosphate (pH 7.2, 1 mM Mg2+, 0.1 M Tris-HCl + 0.05 M KCl); Escherichia coli [Baykov 1999]
- 0.00144 mM for Mg-diphosphate (pH 7.2, 1 mM Mg2+, 0.08 M Tes/Tris + 0.02 M Tes/KOH); Escherichia coli [Baykov 1999]
- 0.0016 mM for diphosphate (pH 6.5, wild type, hydrolysis of diphosphate); Escherichia coli [Käpylä 1995]
- 0.0016 mM for diphosphate (pH 7.2, E20D); Escherichia coli [Volk 1995]
- 0.00168 mM for Mg-diphosphate (pH 7.2, 1 mM Mg2+, 0.2 M Tes/Tris); Escherichia coli [Baykov 1999]
- 0.0018 mM for diphosphate (pH 7.2, D97E, hydrolysis of diphosphate); Escherichia coli [Käpylä 1995]
- 0.00196 mM for Mg-diphosphate (pH 7.2, 1 mM Mg2+, 0.15 M Tris-HCl or 0.08 M 2-amino-2-methyl-1,3-propanediol/HCl + 0.02 M Tes/KOH); Escherichia coli [Baykov 1999]
- 0.0023 mM for Mg-diphosphate (pH 7.2, hexameric, H136Q enzyme); Escherichia coli [Baykov 1995]
- 0.0024 mM for diphosphate (pH 7.5, 25°C, recombinant PPase1, in presence of Mg2+); Vibrio cholerae serotype O1 [Salminen 2006]
- 0.0024 mM for diphosphate (pH 8, D97E, hydrolysis of diphosphate); Escherichia coli [Käpylä 1995]
- 0.0026 mM for diphosphate (in the presence of 5 mM Mg2+, in 50 mM Tris-HCl, at pH 9.0 and 25°C); Vibrio cholerae serotype O1 [Rodina 2009]
- 0.0027 mM for diphosphate (pH 7.5, 25°C, mutant K112Q/K148Q); Escherichia coli [Rodina 2007a]
- 0.0027 mM for Mg-diphosphate (pH 7.2, H140Q enzyme, hexameric); Escherichia coli [Baykov 1995]
- 0.0028 mM for diphosphate (in the presence of 0.005 mM Mn2+, in 50 mM HEPES-NaOH, at pH 7.5 and 25°C); Vibrio cholerae serotype O1 [Rodina 2009]
- 0.0028 mM for diphosphate (native enzyme); Synechocystis sp. [Gomez-Garcia 2007]
- 0.0029 mM for diphosphate; Pseudanabaena sp. [Gomez-Garcia 2007]
- 0.003 mM for diphosphate; Anabaena sp. [Gomez-Garcia 2007]
- 0.003 mM for diphosphate (recombinant enzyme); Synechocystis sp. [Gomez-Garcia 2007]
- 0.0032 mM for diphosphate (pH 7.5, 25°C, wild-type enzyme and mutant K112Q/K115A); Escherichia coli [Rodina 2007a]
- 0.0034 mM for diphosphate (pH 8, wild type, hydrolysis of diphosphate); Escherichia coli [Käpylä 1995]
- 0.0034 mM for Mg-diphosphate (pH 8, wild type enzyme); Escherichia coli [Baykov 1995]
- 0.0035 mM for diphosphate (pH 7.2, wild type, hydrolysis of diphosphate); Escherichia coli [Käpylä 1995]
- 0.004 mM for diphosphate (in the presence of 2 mM Mg2+, in 50 mM HEPES-NaOH,at pH 7.5 and 25°C); Vibrio cholerae serotype O1 [Rodina 2009]
- 0.0045 mM for diphosphate (pH 7.5, 25°C, mutant K112Q); Escherichia coli [Rodina 2007a]
- 0.005 mM for diphosphate; Rattus norvegicus, Oryctolagus cuniculus [Yoshida 1982, Morita 1978]
- 0.0053 mM for diphosphate (pH 7.5, 25°C, trimeric mutant K112Q); Escherichia coli [Rodina 2007a]
- 0.0054 mM for diphosphate (pH 7.0, 75°C); Sulfolobus acidocaldarius [Hansen 1999]
- 0.0055 mM for Mg-diphosphate (pH 7.2, 1 mM Mg2+, 0.08 M NH4Cl + 0.02 M TES/KOH); Escherichia coli [Baykov 1999]
- 0.0065 mM for diphosphate (in the presence of Mg2+, at 25°C, pH not specified in the publication); Vibrio cholerae serotype O1 [Rodina 2009]
- 0.007 mM for diphosphate (in the presence of 10 mM Mg2+, in 50 mM Mes-NaOH, at pH 6.5 and 25°C); Vibrio cholerae serotype O1 [Rodina 2009]
- 0.007 mM for diphosphate (pH 6.2, 56°C); Thermoplasma acidophilum [Richter 1992a]
- 0.008 mM for diphosphate (pH 8.0, 37°C, mutant Y230A); Vigna radiata [Van 2005]
- 0.008 mM for diphosphate (with 3 mM Mg2+, at pH 8.5 and 30°C); Trypanosoma cruzi [Galizzi 2013]
- 0.008 mM for Mg-diphosphate (pH 8, hexameric, H136Q enzyme); Escherichia coli [Baykov 1995]
- 0.01 mM for diphosphate; Capsicum annuum [Mortain-Bertrand 1992]
- 0.01 mM for diphosphate (pH 7.2, 37°C, recombinant wild-type enzyme); Plasmodium falciparum [Jamwal 2017]
- 0.0106 mM for diphosphate (pH 7.5, 22°C, recombinant wild-type enzyme); Medicago truncatula [Grzechowiak 2019]
- 0.012 mM for imidodiphosphoric acid (pH 7.2, 25°C, wild-type enzyme); Bacillus subtilis [Fabrichniy 2007]
- 0.0143 mM for diphosphate (pH 8.0, 90°C); Pyrococcus horikoshii [Lu 2014]
- 0.016 mM for diphosphate (pH 8.0, 37°C, mutant G231A); Vigna radiata [Van 2005]
- 0.016 mM for Mg-diphosphate; Streptococcus salivarius [Khandelwal 1981]
- 0.0167 mM for Triphosphate (with 3 mM Co2+, at pH 6.5 and 30°C); Trypanosoma cruzi [Galizzi 2013]
- 0.0174 mM for polyphosphate 75 (with 3 mM Zn2+, at pH 6.5 and 30°C); Trypanosoma cruzi [Galizzi 2013]
- 0.0188 mM for diphosphate (pH and temperature not specified in the publication); Thermococcus onnurineus [Lee 2009b]
- 0.022 mM for diphosphate (pH 8.0, 37°C, mutant R242A); Vigna radiata [Van 2005]
- 0.0274 mM for diphosphate; Blastochloris viridis [Gomez-Garcia 2007]
- 0.034 mM for diphosphate (pH 7.5, 25°C, recombinant PPase2, in presence of Mn2+); Vibrio cholerae serotype O1 [Salminen 2006]
- 0.035 mM for diphosphate; Sorghum bicolor [Krishnan 1988]
- 0.035 mM for diphosphate (pH 8.0, 37°C, mutant L232A); Vigna radiata [Van 2005]
- 0.0358 mM for diphosphate (pH 7.5, 22°C, recombinant wild-type enzyme); Arabidopsis thaliana [Grzechowiak 2019]
- 0.0388 mM for diphosphate (pH 8.0, 37°C); Arabidopsis thaliana [May 2011]
- 0.039 mM for diphosphate (pH 7.5, in the presence of Ca2+); Leishmania major [Gomez-Garcia 2004]
- 0.041 mM for diphosphate (recombinant mutant I260D, pH 9.0, 25°C); Streptococcus gordonii [Ilias 2011]
- 0.0426 mM for diphosphate (pH 7.2, 37°C, recombinant mutant D198N); Plasmodium falciparum [Jamwal 2017]
- 0.0432 mM for diphosphate (pH 7.5, 22°C, recombinant truncated mutant AtPPA1-DELTA(1-29)); Arabidopsis thaliana [Grzechowiak 2019]
- 0.0457 mM for diphosphate (pH 7.2, 37°C, recombinant mutant D235N); Plasmodium falciparum [Jamwal 2017]
- 0.047 mM for diphosphate (presence of MgSO4); Dunaliella salina [Mortain-Bertrand 1996]
- 0.049-0.097 mM for diphosphate (pH 7.2, 25°C, mutant enzyme N312S); Desulfitobacterium hafniense [Anashkin 2016]
- 0.0538 mM for diphosphate (pH 7.2, 37°C, recombinant mutant D203N); Plasmodium falciparum [Jamwal 2017]
- 0.054 mM for diphosphate (pH 8.0, 37°C, mutant E225A); Vigna radiata [Van 2005]
- 0.054 mM for diphosphate (recombinant mutants I260V and I260E, pH 9.0, 25°C); Streptococcus gordonii [Ilias 2011]
- 0.055 mM for diphosphate (recombinant mutant I259V, pH 9.0, 25°C); Streptococcus gordonii [Ilias 2011]
- 0.057 mM for diphosphate (isoform 1); Saccharum officinarum [Pwee 1995]
- 0.059 mM for diphosphate (pH 7.5, 25°C, isozyme PPa4 in a complex with Mg2+); Arabidopsis thaliana [Navarro-De la Sancha 2007]
- 0.06 mM for diphosphate (Mg2+ at 5 mM, enzyme from astroblasts); Cricetinae [Stefanovic 1976]
- 0.06 mM for diphosphate (pH 7.2, 25°C, wild-type enzyme); Bacillus subtilis [Fabrichniy 2007]
- 0.062 mM for diphosphate (pH 9.0, 25°C, 5 mM Mg2+, wild-type enzyme); Streptococcus gordonii [Ilias 2006]
- 0.062 mM for diphosphate (recombinant wild-type enzyme, pH 9.0, 25°C); Streptococcus gordonii [Ilias 2011]
- 0.064 mM for ATP (pH 7.2, 37°C, recombinant enzyme); Plasmodium falciparum [Jamwal 2017]
- 0.0642 mM for diphosphate (pH 7.2, 37°C, recombinant mutant R158K); Plasmodium falciparum [Jamwal 2017]
- 0.068 mM for diphosphate (pH 8.0, 37°C, mutant G229A); Vigna radiata [Van 2005]
- 0.069 mM for diphosphate (pH 7.5, 25°C, isozyme PPa1 in a complex with Mg2+); Arabidopsis thaliana [Navarro-De la Sancha 2007]
- 0.07 mM for diphosphate (Mg2+ at 5 mM, enzyme from neuroblasts); Cricetinae [Stefanovic 1976]
- 0.07 mM for diphosphate (pH 8.0, 37°C, mutant G234A); Vigna radiata [Van 2005]
- 0.07 mM for diphosphate (pH 9.0, 25°C, 5 mM Mg2+, mutant G190W); Streptococcus gordonii [Ilias 2006]
- 0.072 mM for diphosphate (isoform 2); Saccharum officinarum [Pwee 1995]
- 0.074 mM for diphosphate (pH 8.0, 37°C, mutant G233A); Vigna radiata [Van 2005]
- 0.081 mM for diphosphate (pH 9.0, 25°C, 5 mM Mg2+, mutant T191G); Streptococcus gordonii [Ilias 2006]

References:
[Gold 1973] Gold, E.W.; Veitch, F.P. Studies on a pyrophosphatase and glucose-6-phosphatase from Aspergillus oryzae (1973), Biochim. Biophys. Acta, 327, 166-175.
[Krishnan 1988] Krishnan, V.A.; Gnanam, A. Properties and regulation of Mg2+-dependent chloroplast inorganic pyrophosphatase from Sorghum vulgare leaves (1988), Arch. Biochem. Biophys., 260, 277-284.
[Schwarm 1986] Schwarm, H.M.; Vigenschow, H.; Knobloch, K. Purification and properties of a soluble inorganic pyrophosphatase from Rhodopseudomonas palustris (1986), Biol. Chem. Hoppe-Seyler, 367, 119-126.
[Ho 1985] Ho, K.K.; Khos, K.L. Alkaline inorganic pyrophosphatase from orchid leaves (1985), Phytochemistry, 24, 2529-2532.
[Morita 1985] Morita, J.; Yasui, T. Subcellular localization of inorganic pyrophosphatases in rabbit skeletal muscle and some properties of a microsomal acid pyrophosphatase (1985), Agric. Biol. Chem., 49, 1397-1403.
[Lathi 1983] Lathi, R.; Raudaskoski, M. Soluble inorganic pyrophosphatase from Schizophyllum commune (1983), Folia Microbiol. (Praha), 28, 371-378.
[Hachimori 1983] Hachimori, A.; Fujii, T.; Ohki, K.; IIisuka, E. Purification and properties of inorganic pyrophosphatase from porcine brain (1983), J. Biochem., 93, 257-264.
[Cooperman 1982] Cooperman, B.S. The mechanism of action of yeast inorganic pyrophosphatase (1982), Methods Enzymol., 87, 526-548.
[Yoshida 1982] Yoshida, C.; Shah, H.; Weinhouse, S. Purification and properties of inorganic pyrophosphatase of rat liver and hepatoma 3924A (1982), Cancer Res., 42, 3526-3531.
[Khandelwal 1981] Khandelwal, R.L.; Hamilton, I.R. Inorganic pyrophosphatase activity in oral Streptococci: purification and properties of the enzyme from Streptococcus salivarius (1981), Can. J. Biochem., 60, 452-462.
[Morita 1978] Morita, J.; Yasui, T. Purification and some properties of a neutral muscle pyrophosphatase (1978), J. Biochem., 83, 719-726.
[Tominaga 1977] Tominaga, N.; Mori, T. Purification and characterization of inorganic pyrophosphatase from Thiobacillus thiooxidans (1977), J. Biochem., 81, 477-483.
[Stefanovic 1976] Stefanovic, V.; Mandel, P.; Rosenberg, A. Properties of ecto-(inoganic) pyrophosphatase of nervous system cells in culture. Activation upon partial release of sialic acid from the cell surface (1976), J. Biol. Chem., 251, 493-497.
[Hachimori 1975] Hachimori, A.; Takeda, A.; Kaibuchi, M.; Ohkawara, N.; Samejima, T. Purification and characterization of inorganic pyrophosphatase from Bacillus stearothermophilus (1975), J. Biochem., 77, 1177-1183.
[Felix 1975] Felix, R.; Fleisch, H. Properties of inorganic pyrophosphatase of pig scapula cartilage (1975), Biochem. J., 147, 111-118.
[Reichert 1974] Reichert, W.H.; Lauter, C.J.; Trams, E.G. Inorganic pyrophosphatase in cultured cells (1974), Biochim. Biophys. Acta, 370, 556-563.
[Gould 1973] Gould, J.M.; Winget, G.D. A membrane-bound alkaline inorganic pyrophosphatase in isolated spinach chloroplasts (1973), Arch. Biochem. Biophys., 154, 606-613.
[Josse 1971] Josse, J.; Wong, S.C.K. Inorganic Pyrophosphatase of Escherichia coli (1971), The Enzymes, 3rd Ed. (Boyer, P. D. , ed. ), 4, 499-527.
[Butler 1971] Butler, L.G. Yeast and other inorganic pyrophosphatases (1971), The Enzymes, 3rd Ed. (Boyer, P. D. , ed. ), 4, 529-541.
[Ohata 1971] Ohata, M.; Orimo, H.; Fujita, T.; Yoshikawa, M. Properties of rat bone inorganic pyrophosphatase studied by means of 32 P-radioassay (1971), J. Biochem., 70, 1003-1010.
[Rip 1971] Rip, J.W.; Rauser, W.E. Partial purification and some properties of alkaline inorganic pyrophosphatase from Zea mays leaves (1971), Phytochemistry, 10, 2615-2619.
[Hoerder 1973] Hoerder, M. Inorganic pyrophosphate-phosphohydrolytic activity in human serum. Catalytic properties of the ionic species of PPi and MgPPi complexes (1973), Biochim. Biophys. Acta, 321, 329-335.
[Kuhn 2000] Kuhn, N.J.; Wadeson, A.; Ward, S.; Young, T.W. Methanococcus jannaschii ORF mj0608 codes for a class C inorganic pyrophosphatase protected by Co2+ or Mn2+ ions against fluoride inhibition (2000), Arch. Biochem. Biophys., 379, 292-298.
[Oliva 2000] Oliva, G.; Romero, I.; Ayala, G.; Barrios-Jacobo, I.; Celis, H. Characterization of the inorganic pyrophosphatase from the pathogenic bacterium Heliobacter pylori (2000), Arch. Microbiol., 174, 104-110.
[Baykov 1999] Baykov, A.A.; Hyytiไ, T.; Turkina, M.V.; Efimova, I.S.; Kasho, V.N.; Goldman, A.; Cooperman, B.S.; Lahti, R. Functional characterization of Escherichia coli inorganic pyrophosphatase in zwitterionic buffers (1999), Eur. J. Biochem., 260, 308-317.
[Baykov 1995] Baykov, A.A.; Dudarenkov, V.Y.; Käpylä, J.; Salminen, T.; Hyytiä, T.; Kasho, V.N.; Husgafvel, S.; Cooperman, B.S.; Goldman, A.; Lahti, R. Dissociation of hexameric Escherichia coli inorganic pyrophosphatase into trimers on His-136 -> Gln or His-140 -> substitution and its effect on enzyme catalytic activities (1995), J. Biol. Chem., 270, 30804-30812.
[Jiang 1997] Jiang, S.S.; Fan, L.L.; Yang, S.J.; Kuo, S.Y.; Pan, R.L. Purification and characterization of thylakoid membrane-bound inorganic pyrophosphatase from Spinacia oleracea L. (1997), Arch. Biochem. Biophys., 346, 105-112.
[Hiraishi 1997] Hiraishi, H.; Ohmagari, T.; Otsuka, Y.; Yokoi, F.; Kumon, A. Purification and characterization of hepatic inorganic pyrophosphatase hydrolysing imidodiphosphate (1997), Arch. Biochem. Biophys., 341, 153-159.
[Mortain-Bertrand 1996] Mortain-Bertrand, A.; Amrani, A.; Davail, S.; Rey, P.; Suire, C.; Lamant, A. Purification and characterization of the plastidial inorganic pyrophosphatase from Dunaliella salina (1996), Plant Physiol. Biochem., 34, 343-352.
[Volk 1995] Volk, S.E.; Dudarenkov, V.Y.; Käpylä, J.; Kasho, V.N.; Voloshina, O. A.; Salminen, T.; Goldman, A.; Lahti, R.; Baykov, A.A.; Cooperman, B.S. Effect of E20D substitution in the active site of Escherichia coli inorganic pyrophosphatase in its quaternary structure and catalytic properties (1995), Biochemistry, 35, 4662-4669.
[Käpylä 1995] Käpylä, J; Hyytiä, T.; Lahti, R.; Goldman, A.; Baykov, A.A.; Cooperman, B.S. Effect of D97E substitution on the kinetic and thermodynamic properties of Escherichia coli inorganic pyrophosphatase (1995), Biochemistry, 34, 792-800.
[Pwee 1995] Pwee, K.H.; Ho, K.K. Identification and characterization of two isoforms of soluble alkaline inorganic pyrophosphatase from sugar cane leaves (1995), Plant Physiol. Biochem., 33, 39-46.
[van Alebeek 1994] van Alebeek, G.J.W.; Keltjens, J.T.; van der Drift, C. Purification and characterization of inorganic pyrophosphatase from Methanobacterium thermoautotrophicum (strain H) (1994), Biochim. Biophys. Acta, 1206, 231-239.
[Mortain-Bertrand 1992] Mortain-Bertrand, A.; Uteau, F.; Enault, N.; d¦Harlingue, A.; Schaeffer, J.; Lamant, A. Characterization of alkaline inorganic pyrophosphatase from Capsicum annuum chromoplasts (1992), Plant Physiol. Biochem., 30, 779-788.
[Lundin 1992] Lundin, M.; Deopujari, S.W.; Lichko, L.; da Silva, L.P.; Baltscheffsky, H. Characterization of a mitochondrial inorganic pyrophosphatase in Saccharomyces cerevisiae (1992), Biochim. Biophys. Acta, 1098, 217-223.
[Hyytiae 2001] Hyytiae, T.; Halonen, P.; Salminen, A.; Goldman, A.; Lahti, R.; Cooperman, B.S. Ligand binding sites in Escherichia coli inorganic pyrophosphatase: Effects of active site mutations (2001), Biochemistry, 40, 4645-4653.
[Gomez-Garcia 2004] Gomez-Garcia, M.R.; Ruiz-Perez, L.M.; Gonzalez-Pacanowska, D.; Serrano, A. A novel calcium-dependent soluble inorganic pyrophosphatase from the trypanosomatid Leishmania major (2004), FEBS Lett., 560, 158-166.
[Jeon 2005] Jeon, S.J.; Ishikawa, K. Characterization of the family I inorganic pyrophosphatase from Pyrococcus horikoshii OT3 (2005), Archaea, 1, 385-389.
[Vainonen 2005] Vainonen, J.P.; Vorobyeva, N.N.; Rodina, E.V.; Nazarova, T.I.; Kurilova, S.A.; Skoblov, J.S.; Avaeva, S.M. Metal-free PPi activates hydrolysis of MgPPi by an Escherichia coli inorganic pyrophosphatase (2005), Biochemistry (Moscow), 70, 69-78.
[Salminen 2006] Salminen, A.; Ilias, M.; Belogurov, G.A.; Baykov, A.A.; Lahti, R.; Young, T. Two soluble pyrophosphatases in Vibrio cholerae: transient redundancy or enduring cooperation? (2006), Biochemistry (Moscow), 71, 978-982.
[Van 2005] Van, R.C.; Pan, Y.J.; Hsu, S.H.; Huang, Y.T.; Hsiao, Y.Y.; Pan, R.L. Role of transmembrane segment 5 of the plant vacuolar H+-pyrophosphatase (2005), Biochim. Biophys. Acta, 1709, 84-94.
[Ilias 2006] Ilias, M.; Young, T.W. Streptococcus gordonii soluble inorganic pyrophosphatase: An important role for the interdomain region in enzyme activity (2006), Biochim. Biophys. Acta, 1764, 1299-1306.
[Islam 2005] Islam, M.K.; Miyoshi, T.; Yamada, M.; Tsuji, N. Pyrophosphatase of the roundworm Ascaris suum plays an essential role in the worms molting and development (2005), Infect. Immun., 73, 1995-2004.
[Hansen 1999] Hansen, T.; Urbanke, C.; Leppänen, V.M.; Goldman, A.; Brandenburg, K.; Schäfer, G. The extreme thermostable pyrophosphatase from Sulfolobus acidocaldarius: enzymatic and comparative biophysical characterization (1999), Arch. Biochem. Biophys., 363, 135-147.
[Beknazarov 2007] Beknazarov, B.O.; Valikhanov, M.N. Properties of cotton inorganic pyrophosphatase (2007), Appl. Biochem. Microbiol., 43, 153-158.
[Lee 2007] Lee, M.J.; Huang, H.; Lin, W.; Yang, R.R.; Liu, C.L.; Huang, C.Y. Activation of Helicobacter pylori inorganic pyrophosphatase and the importance of Cys16 in thermostability, enzyme activation and quaternary structure (2007), Arch. Microbiol., 188, 473-482.
[Jaemsen 2007] Jaemsen, J.; Tuominen, H.; Salminen, A.; Belogurov, G.A.; Magretova, N.N.; Baykov, A.A.; Lahti, R. A CBS domain-containing pyrophosphatase of Moorella thermoacetica is regulated by adenine nucleotides (2007), Biochem. J., 408, 327-333.
[Oksanen 2007] Oksanen, E.; Ahonen, A.K.; Tuominen, H.; Tuominen, V.; Lahti, R.; Goldman, A.; Heikinheimo, P. A complete structural description of the catalytic cycle of yeast pyrophosphatase (2007), Biochemistry, 46, 1228-1239.
[Rodina 2007a] Rodina, E.V.; Vorobyeva, N.N.; Kurilova, S.A.; Sitnik, T.S.; Nazarova, T.I. ATP as effector of inorganic pyrophosphatase of Escherichia coli. The role of residue Lys112 in binding effectors (2007), Biochemistry (Moscow), 72, 100-108.
[Sitnik 2007] Sitnik, T.S.; Avaeva, S.M. Binding of substrate at the effector site of pyrophosphatase increases the rate of its hydrolysis at the active site (2007), Biochemistry (Moscow), 72, 68-76.
[Rodina 2007b] Rodina, E.V.; Vorobyeva, N.N.; Kurilova, S.A.; Belenikin, M.S.; Fedorova, N.V.; Nazarova, T.I. ATP as effector of inorganic pyrophosphatase of Escherichia coli. Identification of the binding site for ATP (2007), Biochemistry (Moscow), 72, 93-99.
[Panda 2007a] Panda, H.; Pandey, R.S.; Debata, P.R.; Supakar, P.C. Age-dependent differential expression and activity of rat liver cytosolic inorganic pyrophosphatase gene (2007), Biogerontology, 8, 517-525.
[Gomez-Garcia 2007] Gomez-Garcia, M.R.; Losada, M.; Serrano, A. Comparative biochemical and functional studies of family I soluble inorganic pyrophosphatases from photosynthetic bacteria (2007), FEBS J., 274, 3948-3959.
[Fabrichniy 2007] Fabrichniy, I.P.; Lehtioe, L.; Tammenkoski, M.; Zyryanov, A.B.; Oksanen, E.; Baykov, A.A.; Lahti, R.; Goldman, A. A trimetal site and substrate distortion in a family II inorganic pyrophosphatase (2007), J. Biol. Chem., 282, 1422-1431.
[Samygina 2007] Samygina, V.R.; Moiseev, V.M.; Rodina, E.V.; Vorobyeva, N.N.; Popov, A.N.; Kurilova, S.A.; Nazarova, T.I.; Avaeva, S.M.; Bartunik, H.D. Reversible inhibition of Escherichia coli inorganic pyrophosphatase by fluoride: trapped catalytic intermediates in cryo-crystallographic studies (2007), J. Mol. Biol., 366, 1305-1317.
[Navarro-De la Sancha 2007] Navarro-De la Sancha, E.; Coello-Coutino, M.P.; Valencia-Turcotte, L.G.; Hernandez-Dominguez, E.E.; Trejo-Yepes, G.; Rodriguez-Sotres, R. Characterization of two soluble inorganic pyrophosphatases from Arabidopsis thaliana (2007), Plant Sci., 172, 796-807.
[Chao 2006] Chao, T.; Huang, H.; Tsai, J.; Huang, C.; Sun, Y. Kinetic and structural properties of inorganic pyrophosphatase from the pathogenic bacterium Helicobacter pylori (2006), Proteins, 65, 670-680.
[Rodina 2009] Rodina, E.V.; Samygina, V.R.; Vorobyeva, N.N.; Sitnik, T.S.; Kurilova, S.A.; Nazarova, T.I. Structural and kinetic features of family I inorganic pyrophosphatase from Vibrio cholerae (2009), Biochemistry (Moscow), 74, 734-742.
[Mu 2009] Mu, H.; Zhou, S.M.; Xia, Y.; Zou, H.; Meng, F.; Yan, Y.B. Inactivation and unfolding of the hyperthermophilic inorganic pyrophosphatase from Thermus thermophilus by sodium dodecyl sulfate (2009), Int. J. Mol. Sci., 10, 2849-2859.
[Lee 2009b] Lee, H.S.; Kim, Y.J.; Lee, J.H.; Kang, S.G. Identification and characterization of inorganic pyrophosphatase and PAP phosphatase from Thermococcus onnurineus NA1 (2009), J. Bacteriol., 191, 3415-3419.
[Huang 2011] Huang, H.; Patskovsky, Y.; Toro, R.; Farelli, J.D.; Pandya, C.; Almo, S.C.; Allen, K.N.; Dunaway-Mariano, D. Divergence of structure and function in the haloacid dehalogenase enzyme superfamily: Bacteroides thetaiotaomicron BT2127 is an inorganic pyrophosphatase (2011), Biochemistry, 50, 8937-8949.
[May 2011] May, A.; Berger, S.; Hertel, T.; Koeck, M. The Arabidopsis thaliana phosphate starvation responsive gene AtPPsPase1 encodes a novel type of inorganic pyrophosphatase (2011), Biochim. Biophys. Acta, 1810, 178-185.
[Stockbridge 2011] Stockbridge, R.B.; Wolfenden, R. Enhancement of the rate of pyrophosphate hydrolysis by nonenzymatic catalysts and by inorganic pyrophosphatase (2011), J. Biol. Chem., 286, 18538-18546.
[Ilias 2011] Ilias, M.; White, S.A.; Young, T.W. Isoleucine 259 and isoleucine 260 residues in Streptococcus gordonii soluble inorganic pyrophosphatase play an important role in enzyme activity (2011), J. Biosci. Bioeng., 112, 8-13.
[Richter 1992a] Richter, O.M.; Schäfer, G. Purification and enzymic characterization of the cytoplasmic pyrophosphatase from the thermoacidophilic archaebacterium Thermoplasma acidophilum (1992), Eur. J. Biochem., 209, 343-349.
[Lu 2014] Lu, D.; Xie, G.; Gao, R. Cloning, purification, and characterization of inorganic pyrophosphatase from the hyperthermophilic archaea Pyrococcus horikoshii (2014), Protein Expr. Purif., 99, 94-98.
[Lv 2014] Lv, W.; Banerjee, B.; Molland, K.L.; Seleem, M.N.; Ghafoor, A.; Hamed, M.I.; Wan, B.; Franzblau, S.G.; Mesecar, A.D.; Cushman, M. Synthesis of 3-(3-aryl-pyrrolidin-1-yl)-5-aryl-1,2,4-triazines that have antibacterial activity and also inhibit inorganic pyrophosphatase (2014), Bioorg. Med. Chem., 22, 406-418.
[Galizzi 2013] Galizzi, M.; Bustamante, J.M.; Fang, J.; Miranda, K.; Soares Medeiros, L.C.; Tarleton, R.L.; Docampo, R. Evidence for the role of vacuolar soluble pyrophosphatase and inorganic polyphosphate in Trypanosoma cruzi persistence (2013), Mol. Microbiol., 90, 699-715.
[Kohn 2012] Kohn, G.; Delvaux, D.; Lakaye, B.; Servais, A.C.; Scholer, G.; Fillet, M.; Elias, B.; Derochette, J.M.; Crommen, J.; Wins, P.; Bettendorff, L. High inorganic triphosphatase activities in bacteria and mammalian cells: identification of the enzymes involved (2012), PLoS ONE, 7, e43879.
[Pang 2016] Pang, A.H.; Garzan, A.; Larsen, M.J.; McQuade, T.J.; Garneau-Tsodikova, S.; Tsodikov, O.V. Discovery of allosteric and selective inhibitors of inorganic pyrophosphatase from Mycobacterium tuberculosis (2016), ACS Chem. Biol., 11, 3084-3092 .
[McMillan 2016] McMillan, L.J.; Hepowit, N.L.; Maupin-Furlow, J.A. Archaeal inorganic pyrophosphatase displays robust activity under high-salt conditions and in organic solvents (2016), Appl. Environ. Microbiol., 82, 538-548 .
[Anashkin 2019] Anashkin, V.A.; Orlov, V.N.; Lahti, R.; Baykov, A.A. An arginine residue involved in allosteric regulation of cystathionine beta-synthase (CBS) domain-containing pyrophosphatase (2019), Arch. Biochem. Biophys., 662, 40-48 .
[Anashkin 2016] Anashkin, V.A.; Salminen, A.; Vorobjeva, N.N.; Lahti, R.; Baykov, A.A. An asparagine residue mediates intramolecular communication in nucleotide-regulated pyrophosphatase (2016), Biochem. J., 473, 2097-2107 .
[Grzechowiak 2019] Grzechowiak, M.; Ruszkowski, M.; Sliwiak, J.; Szpotkowski, K.; Sikorski, M.; Jaskolski, M. Crystal structures of plant inorganic pyrophosphatase, an enzyme with a moonlighting autoproteolytic activity (2019), Biochem. J., 476, 2297-2319 .
[Baykov 2017] Baykov, A.A.; Anashkin, V.A.; Salminen, A.; Lahti, R. Inorganic pyrophosphatases of family II - two decades after their discovery (2017), FEBS Lett., 591, 3225-3234 .
[Cruz 2018] Cruz, C.S.; Costa, E.P.; Machado, J.A.; Silva, J.N.; Romeiro, N.C.; Moraes, J.; Silva, J.R.; Fonseca, R.N.; Vaz, I.S.; Logullo, C.; Campos, E. A soluble inorganic pyrophosphatase from the cattle tick Rhipicephalus microplus capable of hydrolysing polyphosphates (2018), Insect Mol. Biol., 27, 260-267 .
[Pratt 2015] Pratt, A.C.; Dewage, S.W.; Pang, A.H.; Biswas, T.; Barnard-Britson, S.; Cisneros, G.A.; Tsodikov, O.V. Structural and computational dissection of the catalytic mechanism of the inorganic pyrophosphatase from Mycobacterium tuberculosis (2015), J. Struct. Biol., 192, 76-87 .
[Jamwal 2017] Jamwal, A.; Yogavel, M.; Abdin, M.Z.; Jain, S.K.; Sharma, A. Structural and biochemical characterization of apicomplexan inorganic pyrophosphatases (2017), Sci. Rep., 7, 5255 .